MRX6 (SGD:S000005239)
Organism: Saccharomyces cerevisiae S288C
Type: Gene Ontology causal activity model

Annotated activities:
- MRX6 acts causally upstream of or within protein catabolic process (part of regulation of mitochondrial DNA metabolic process; primary input RPO41) [PMID 41533588]
- MRX6 acts causally upstream of or within protein catabolic process (part of regulation of mitochondrial DNA metabolic process; primary input CIM1) [PMID 41533588]
- MRX6 acts in regulation of mitochondrial DNA metabolic process [PMID 31532710]
Other statements:
- MRX6 (located in mitochondrial matrix) [PMID 31532710]